Regulated entity: NFATC1
Type: protein
Organism: Homo sapiens
Identifier: O95644
Protein name: Nuclear factor of activated T-cells, cytoplasmic 1

Curated causal relations that act on it:
- CDC42 (Cell division control protein 42 homolog) up-regulates the activity of NFATC1 (indirect).
  Evidence (PMID 18976935; Homo sapiens): Furthermore, membrane targeting of the SLAT Dbl-homology (catalytic) domain was sufficient to trigger TCR-mediated NFAT activation and Th1 and Th2 differentiation in a Cdc42-dependent manner.
- AP1 (complex: FOS, JUN) up-regulates the activity of NFATC1 by binding.
  Evidence (PMID 15928679; Homo sapiens, T-lymphocyte): Activator protein 1 (AP1) proteins are the main transcriptional partners of NFAT during T-cell activation
- Calcineurin (complex: PPP3R1, PPP3CA) up-regulates NFATC1 by dephosphorylation.
  Evidence (PMID 21880741; Homo sapiens): Calcineurin directly dephosphorylates nfat resulting in the nuclear import of nfat.
  Evidence (PMID 14722106; Homo sapiens, T-lymphocyte): Once activated, calcineurin directly dephosphorylates NFAT proteins that are present in a hyperphosphorylated latent form in the cytoplasm and induces their rapid translocation into the nucleus, where in concert with nuclear partner proteins such as the AP-1 transcription factor complex, they are able to bind cooperatively to their target promoter elements and activate the transcription of specific NFAT target genes
- PPP3CA (Protein phosphatase 3 catalytic subunit alpha) up-regulates NFATC1 by dephosphorylation.
  Evidence (PMID 15276472; Homo sapiens, T-lymphocyte): Once activated, calcineurin directly dephosphorylates members of the nuclear factor of activated t-cells (nfat) transcription factor family in the cytoplasm, promoting their translocation into the nucleus.
  Evidence (PMID 14722106; Homo sapiens, T-lymphocyte): Once activated, calcineurin directly dephosphorylates NFAT proteins that are present in a hyperphosphorylated latent form in the cytoplasm and induces their rapid translocation into the nucleus, where in concert with nuclear partner proteins such as the AP-1 transcription factor complex, they are able to bind cooperatively to their target promoter elements and activate the transcription of specific NFAT target genes
  Evidence (PMID 21880741; Homo sapiens): Calcineurin directly dephosphorylates nfat resulting in the nuclear import of nfat.
- PPP3CA (Protein phosphatase 3 catalytic subunit alpha) up-regulates the activity of NFATC1 by dephosphorylation.
  Evidence (PMID 23015147; Homo sapiens): Calcineurin is known to facilitate the nuclear translocation of the nuclear factor of activated T cells (NFAT).
- DYRK1A (Dual specificity tyrosine-phosphorylation-regulated kinase 1A) up-regulates the activity of NFATC1 by phosphorylation at Ser409 (LSPTSYMsPTLPALD), Ser278 (NGRQPPYsPHHSPTP), Ser403 (WAKPKPLsPTSYMSP), Ser261 (ARSSRPAsPCNKRKY).
  Evidence (PMID 28235034; Homo sapiens): DYRK1A phosphorylation of NFATc1 and alphaA at S261, S278, S403 and S409 interfered with NFATc1 ubiquitination and ubiquitin-proteasome degradation. Here, we demonstrated that DYRK1A increased NFATc1 (NFATc1 and alphaA isoform) protein stability, in contrast to the decrease of NFATc2 protein stability by DYRK1A.
- IKBKE (Inhibitor of nuclear factor kappa-B kinase subunit epsilon) up-regulates the activity of NFATC1 by phosphorylation at Ser151 (VLPSSKRsPSTATLS).
  Evidence (PMID 31730483; Homo sapiens, PC-3 cell): Phosphorylation of NFATC1 at PIM1 target sites is essential for its ability to promote prostate cancer cell migration and invasion. Here we have identified ten PIM1 target sites in NFATC1 and found that prevention of their phosphorylation significantly decreases the transcriptional activity as well as the pro-migratory and pro-invasive effects of NFATC1 in prostate cancer cells.
- JAK3 (Tyrosine-protein kinase JAK3) up-regulates the activity of NFATC1 by phosphorylation at Tyr371 (ADFAPEDySSFQHIR).
  Evidence (PMID 23263556; Homo sapiens, thymocyte): Here we found that IL-7-Jak3 signals activated the transcription factor NFATc1 in DN thymocytes by phosphorylating Tyr371 in the regulatory region of NFATc1.
- PIM1 (Serine/threonine-protein kinase pim-1) up-regulates the activity of NFATC1 by phosphorylation at Ser153 (PSSKRSPsTATLSLP), Thr154 (SSKRSPStATLSLPS), Thr339 (PVKSRKTtLEQPPSV), Ser269 (PCNKRKYsLNGRQPP), Ser245 (PSTSPRAsVTEESWL), Thr338 (VPVKSRKtTLEQPPS), Ser335 (GDGVPVKsRKTTLEQ), Ser257 (SWLGARSsRPASPCN), Ser256 (ESWLGARsSRPASPC), Ser151 (VLPSSKRsPSTATLS).
  Evidence (PMID 31730483; Homo sapiens, PC-3 cell): Phosphorylation of NFATC1 at PIM1 target sites is essential for its ability to promote prostate cancer cell migration and invasion. Here we have identified ten PIM1 target sites in NFATC1 and found that prevention of their phosphorylation significantly decreases the transcriptional activity as well as the pro-migratory and pro-invasive effects of NFATC1 in prostate cancer cells.
- PIM2 (Serine/threonine-protein kinase pim-2) up-regulates the activity of NFATC1 by phosphorylation.
  Evidence (PMID 31730483; in vitro): In addition to PIM1, also PIM2 and PIM3 were able to phosphorylate WT, but not MM NFATC1 in vitro (Fig. (Fig.22c).
- PIM3 (Serine/threonine-protein kinase pim-3) up-regulates the activity of NFATC1 by phosphorylation.
  Evidence (PMID 31730483; in vitro): In addition to PIM1, also PIM2 and PIM3 were able to phosphorylate WT, but not MM NFATC1 in vitro (Fig. (Fig.22c).
- PP2B (protein family: PPP3CB, PPP3CC, PPP3CA) up-regulates NFATC1 by relocalization.
  Evidence (PMID 11062529; Homo sapiens, skeletal muscle; inferred from 70% family members): The ca2+ dependent phosphatase calcineurin induces cardiac and skeletal muscle hypertrophy by a process that involves nf-at nuclear translocation, and activation of mef2c.
- PPP3CB (Serine/threonine-protein phosphatase 2B catalytic subunit beta isoform) up-regulates NFATC1 by relocalization.
  Evidence (PMID 11062529; Homo sapiens): The ca2+ dependent phosphatase calcineurin induces cardiac and skeletal muscle hypertrophy by a process that involves nf-at nuclear translocation, and activation of mef2c.
- PPP3CC (Serine/threonine-protein phosphatase 2B catalytic subunit gamma isoform) up-regulates NFATC1 by relocalization.
  Evidence (PMID 18676376; Homo sapiens, myoblast, muscle, skeletal muscle): The ca2+ dependent phosphatase calcineurin induces cardiac and skeletal muscle hypertrophy by a process that involves nf-at nuclear translocation, and activation of mef2c.
  Evidence (PMID 11062529; Homo sapiens, skeletal muscle): The ca2+ dependent phosphatase calcineurin induces cardiac and skeletal muscle hypertrophy by a process that involves nf-at nuclear translocation, and activation of mef2c.
- GSK3B (Glycogen synthase kinase-3 beta) down-regulates the activity of NFATC1 by phosphorylation.
  Evidence (PMID 18675800; Homo sapiens): In T-cells, calcineurin de-phosphorylates NFATc1, leading to its nuclear import, while glycogen synthase kinase 3 beta (GSK3beta) phosphorylates NFATc1 and promotes its nuclear export. We conclude that GSK3beta negatively regulates NFATc1 in vSMCs, and GSK3beta must be inactivated to allow NFAT activation during wound repair.Male Sprague-Dawley rats were obtained from Charles River (Montreal, PQ, Canada).
- MAPK10 (Mitogen-activated protein kinase 10) down-regulates NFATC1 by phosphorylation at Ser172 (YRDPSCLsPASSLSS).
  Evidence (PMID 10652349; Homo sapiens; Translocation from Nucleus to Cytoplasm): We show that jnk, erk, and p38 physically associate with the nfatc n-terminal regulatory domain and can directly phosphorylate functionally important residues involved in regulating nfatc subcellular localization, namely ser(172) and the conserved nfatc ser-pro repeats.
- MAPK14 (Mitogen-activated protein kinase 14) down-regulates NFATC1 by phosphorylation at Ser172 (YRDPSCLsPASSLSS).
  Evidence (PMID 10652349; Homo sapiens; Translocation from Nucleus to Cytoplasm): We show that jnk, erk, and p38 physically associate with the nfatc n-terminal regulatory domain and can directly phosphorylate functionally important residues involved in regulating nfatc subcellular localization, namely ser(172) and the conserved nfatc ser-pro repeats.
- MAPK3 (Mitogen-activated protein kinase 3) down-regulates NFATC1 by phosphorylation at Ser172 (YRDPSCLsPASSLSS).
  Evidence (PMID 10652349; Homo sapiens; Translocation from Nucleus to Cytoplasm): We show that jnk, erk, and p38 physically associate with the nfatc n-terminal regulatory domain and can directly phosphorylate functionally important residues involved in regulating nfatc subcellular localization, namely ser(172) and the conserved nfatc ser-pro repeats.
- MAPK8 (Mitogen-activated protein kinase 8) down-regulates the activity of NFATC1 by phosphorylation.
  Evidence (PMID 11406366; Homo sapiens): It has been previously shown that NF-ATc1 accumulates in the nucleus of activated CD4 + T cells from Jnk1   −/− mice 35• and that JNK1 phosphorylates and inactivates NFATc1 in Jurkat T cells 47 , indicating that JNK1 is an inhibitor of NFAT.
- PRKACA (cAMP-dependent protein kinase catalytic subunit alpha) down-regulates NFATC1 by phosphorylation at Ser245 (PSTSPRAsVTEESWL), Ser294 (PHGSPRVsVTDDSWL), Ser269 (PCNKRKYsLNGRQPP).
  Evidence (PMID 12351631; Homo sapiens): Here we show that overexpression of pka causes phosphorylation and cytoplasmic accumulation of nf-atc1 in direct opposition to calcineurin by phosphorylating ser-245, ser-269, and ser-294 in the conserved serine-proline repeat domainwe further show that a complete block of nf-atc1 nuclear localization by pka requires a second kinase activity that can be supplied by glycogen synthase kinase-3 (gsk-3)
- PRKCA (Protein kinase C alpha type) down-regulates the activity of NFATC1 by phosphorylation at Ser294 (PHGSPRVsVTDDSWL).
  Evidence (PMID 12351631; Homo sapiens): Protein kinase A negatively modulates the nuclear accumulation of NF-ATc1.   Here we show that overexpression of PKA causes phosphorylation and cytoplasmic accumulation of NF-ATc1 in direct opposition to calcineurin by phosphorylating Ser-245, Ser-269, and Ser-294 in the conserved serine-proline repeat domain, and that mutation of these serines blocks the effect of PKA. Activation of endogenous PKA is similarly able to promote phosphorylation of these sites on NF-ATc1 in two lymphoid cell lines.